One subsystem of Salb-GEM, a genome-scale metabolic model of Streptomyces albus J1074: 1 reaction and 1 gene.
The model file names no subsystems; reactions are grouped by the subsystem or pathway that their identifiers have in BiGG, VMH, KEGG or MetaCyc, so a group may be only a fragment of its pathway.

1. Methylenetetrahydrofolate reductase (NADPH), EC 1.5.1.20
   2 H+ + 5,10-Methylenetetrahydrofolate + NADPH → 5-Methyltetrahydrofolate + NADP+  (cytoplasm)
   Genes: XNR_4775
   Note: Included by getModelFromHomology

Subsystem: Cofactor biosynthesis: Folate biosynthesis